Curated chemical-gene interactions, Comparative Toxicogenomics Database (part 34 of 41)
Organism: Mus musculus

- Tretinoin inhibits the reaction [Lead promotes the reaction [the compound results in decreased learning]] (PMID 34742682)
- 3-(indol-3-yl)propionic acid inhibits the reaction [the compound results in increased leukocyte chemotaxis involved in inflammatory response], in Adipose Tissue, Adipocytes, Leukocytes (PMID 35509122)
- the compound results in increased leukocyte chemotaxis involved in inflammatory response, in Adipose Tissue, Adipocytes, Leukocytes (PMID 35509122)
- delta(9)-tetrahydrocannabinolic acid inhibits the reaction [the compound results in increased leukocyte migration], in Liver, Leukocytes (PMID 33341026)
- [AGT protein affects the susceptibility to the compound] which affects leukocyte migration involved in inflammatory response, in Adipose Tissue, Macrophages (PMID 26704350)
- [APOE protein affects the susceptibility to the compound] which affects leukocyte migration involved in inflammatory response, in Aorta (PMID 37121058)
- [APOE protein mutant form results in increased susceptibility to the compound] which results in increased leukocyte migration involved in inflammatory response, in Sinus of Valsalva (PMID 22869926)
- [the compound co-treated with Dextran Sulfate] results in increased leukocyte migration involved in inflammatory response, in Ileum (PMID 35439472)
- [the compound co-treated with Dextran Sulfate] results in increased leukocyte migration involved in inflammatory response, in Colon (PMID 35439472)
- the compound promotes the reaction [sodium arsenite results in increased leukocyte migration involved in inflammatory response], in Liver (PMID 30302732)
- the compound results in increased leukocyte migration involved in inflammatory response, in Liver (PMID 26634892, 30302732, 32759940)
- the compound results in increased leukocyte migration involved in inflammatory response, in Adipose Tissue (PMID 39426530)
- [the compound results in increased leukocyte migration involved in inflammatory response] which results in increased neutrophil migration, in Liver, Neutrophils (PMID 32759940)
- [[the compound results in increased leukocyte migration involved in inflammatory response] which results in increased neutrophil migration] which results in increased expression of MPO protein, in Liver, Neutrophils (PMID 32759940)
- gastrodin inhibits the reaction [the compound results in increased leukocyte migration involved in inflammatory response], in Liver (PMID 26634892)
- MRTFA protein affects the reaction [the compound results in increased leukocyte migration involved in inflammatory response], in Liver (PMID 33779332)
- neohesperidin inhibits the reaction [[[the compound results in increased leukocyte migration involved in inflammatory response] which results in increased neutrophil migration] which results in increased expression of MPO protein], in Liver, Neutrophils (PMID 32759940)
- obeticholic acid inhibits the reaction [[the compound co-treated with Dextran Sulfate] results in increased leukocyte migration involved in inflammatory response], in Ileum (PMID 35439472)
- obeticholic acid inhibits the reaction [[the compound co-treated with Dextran Sulfate] results in increased leukocyte migration involved in inflammatory response], in Colon (PMID 35439472)
- Quercetin inhibits the reaction [[APOE protein mutant form results in increased susceptibility to the compound] which results in increased leukocyte migration involved in inflammatory response], in Sinus of Valsalva (PMID 22869926)
- scutellarin inhibits the reaction [[Streptozocin co-treated with the compound] results in increased leukocyte migration involved in inflammatory response], in Heart (PMID 34610774)
- sodium arsenite promotes the reaction [the compound results in increased leukocyte migration involved in inflammatory response], in Liver (PMID 30302732)
- [Streptozocin co-treated with the compound] results in increased leukocyte migration involved in inflammatory response, in Heart (PMID 34610774)
- 3-(4-(4-(3-methyl-1-phenyl-1H-pyrazol-5-yl)piperazin-1-yl)pyrrolidin-2-ylcarbonyl)thiazolidine affects the reaction [[the compound co-treated with Sodium Glutamate] affects lipid biosynthetic process], in Liver (PMID 26670228)
- deoxypodophyllotoxin inhibits the reaction [the compound results in increased lipid biosynthetic process], in Liver (PMID 30148990)
- [the compound co-treated with Sodium Glutamate] affects lipid biosynthetic process, in Liver (PMID 26670228)
- the compound results in increased lipid biosynthetic process, in Liver (PMID 22447684, 30148990)
- the compound results in increased lipid biosynthetic process, in Body Regions (PMID 7489415)
- diphtheria toxin fragment A promotes the reaction [the compound results in increased lipid biosynthetic process], in Body Regions (PMID 7489415)
- Quercetin inhibits the reaction [the compound results in increased lipid biosynthetic process], in Liver (PMID 22447684)
- 2-(2,5-difluorophenyl)-5-(2-(methylsulfonyl)-2,6-dihydropyrrolo(3,4-c)pyrazol-5(4H)-yl)tetrahydro-2H-pyran-3-amine inhibits the reaction [[the compound affects lipid catabolic process] which results in increased abundance of Malondialdehyde], in Liver (PMID 34533252)
- 7-hydroxycoumarin inhibits the reaction [the compound results in increased lipid catabolic process], in Liver, Cytosol (PMID 24661945)
- AM 251 inhibits the reaction [[the compound affects lipid catabolic process] which results in increased abundance of Malondialdehyde], in Liver (PMID 26847930)
- [APOE protein affects the susceptibility to the compound] which affects lipid catabolic process, in Liver (PMID 32976958)
- [[APOE protein affects the susceptibility to the compound] which affects lipid catabolic process] which affects the abundance of Malondialdehyde, in Liver (PMID 32976958)
- Arsenic promotes the reaction [the compound results in increased lipid catabolic process], in Lung (PMID 29741077)
- Atorvastatin inhibits the reaction [[[APOE protein affects the susceptibility to the compound] which affects lipid catabolic process] which affects the abundance of Malondialdehyde], in Liver (PMID 32976958)
- bisphenol A promotes the reaction [[the compound affects lipid catabolic process] which results in increased abundance of Malondialdehyde], in Liver (PMID 33265944)
- the compound affects lipid catabolic process, in Liver (PMID 26847930, 33265944, 33421258)
- [the compound affects lipid catabolic process] which results in increased abundance of Malondialdehyde, in Liver (PMID 26847930, 33265944, 33421258)
- [the compound co-treated with Dietary Carbohydrates] results in increased lipid catabolic process, in Adipose Tissue (PMID 28649594)
- [the compound co-treated with Dietary Sucrose] results in increased lipid catabolic process, in Liver (PMID 26042203)
- [the compound co-treated with Streptozocin] results in increased lipid catabolic process, in Liver (PMID 27769711)
- [the compound co-treated with testosterone 17 beta-cypionate] results in increased lipid catabolic process, in Liver (PMID 29704577)
- the compound results in increased lipid catabolic process, in Adipocytes (PMID 19030233)
- the compound results in increased lipid catabolic process, in Liver, Cytosol (PMID 24661945)
- the compound results in increased lipid catabolic process, in Plasma (PMID 26680107)
- the compound results in increased lipid catabolic process, in Kidney (PMID 26423427, 26680107, 29113807)
- the compound results in increased lipid catabolic process, in Liver (PMID 26634892, 27311796, 30097599)
- the compound results in increased lipid catabolic process, in Heart (PMID 27260466, 29387111)
- the compound results in increased lipid catabolic process, in Serum (PMID 22447684, 31472226)
- the compound results in increased lipid catabolic process, in Liver, Mitochondria (PMID 29755549)
- the compound results in increased lipid catabolic process, in Erythrocytes (PMID 28593471)
- the compound results in increased lipid catabolic process, in Lung (PMID 29741077)
- [the compound results in increased lipid catabolic process] which results in increased abundance of Malondialdehyde, in Serum (PMID 31472226)
- [the compound results in increased lipid catabolic process] which results in increased abundance of Malondialdehyde, in Liver (PMID 31472226)
- Diethylhexyl Phthalate promotes the reaction [[[Streptozocin co-treated with the compound] affects lipid catabolic process] which results in increased abundance of Malondialdehyde], in Liver (PMID 33484791)
- esculetin inhibits the reaction [[the compound co-treated with Streptozocin] results in increased lipid catabolic process], in Liver (PMID 27769711)
- [Fructose co-treated with the compound] results in increased lipid catabolic process, in Heart, Mitochondria (PMID 28916335)
- ginkgolide B inhibits the reaction [[[APOE protein affects the susceptibility to the compound] which affects lipid catabolic process] which affects the abundance of Malondialdehyde], in Liver (PMID 32976958)
- GPX4 gene mutant form promotes the reaction [[the compound co-treated with Dietary Sucrose] results in increased lipid catabolic process], in Liver (PMID 26042203)
- Hymecromone inhibits the reaction [the compound results in increased lipid catabolic process], in Liver, Cytosol (PMID 24661945)
- NFE2L2 protein affects the reaction [the compound results in increased lipid catabolic process], in Liver (PMID 27311796)
- Plant Extracts inhibits the reaction [[the compound results in increased lipid catabolic process] which results in increased abundance of Malondialdehyde], in Serum (PMID 31472226)
- Plant Extracts inhibits the reaction [[the compound results in increased lipid catabolic process] which results in increased abundance of Malondialdehyde], in Liver (PMID 31472226)
- Quercetin inhibits the reaction [the compound results in increased lipid catabolic process], in Heart (PMID 27260466)
- Quercetin inhibits the reaction [the compound results in increased lipid catabolic process], in Serum (PMID 22447684)
- Resveratrol inhibits the reaction [the compound results in increased lipid catabolic process], in Kidney (PMID 26423427)
- Resveratrol inhibits the reaction [the compound results in increased lipid catabolic process], in Heart (PMID 27260466)
- [sodium arsenite co-treated with the compound] results in increased lipid catabolic process, in Liver (PMID 30097599)
- sodium arsenite promotes the reaction [the compound results in increased lipid catabolic process], in Liver, Mitochondria (PMID 29755549)
- sodium arsenite promotes the reaction [the compound results in increased lipid catabolic process], in Heart (PMID 29387111)
- [sodium cyanate co-treated with the compound] results in decreased lipid catabolic process, in Serum (PMID 29113807)
- sodium cyanate inhibits the reaction [the compound results in increased lipid catabolic process], in Kidney (PMID 29113807)
- [Streptozocin co-treated with the compound] affects lipid catabolic process, in Liver (PMID 33484791)
- [[Streptozocin co-treated with the compound] affects lipid catabolic process] which results in increased abundance of Malondialdehyde, in Liver (PMID 33484791)
- Thioctic Acid inhibits the reaction [the compound results in increased lipid catabolic process], in Heart (PMID 27260466)
- Thymol inhibits the reaction [the compound results in increased lipid catabolic process], in Plasma (PMID 26680107)
- Thymol inhibits the reaction [the compound results in increased lipid catabolic process], in Kidney (PMID 26680107)
- trelagliptin inhibits the reaction [[the compound affects lipid catabolic process] which results in increased abundance of Malondialdehyde], in Liver (PMID 33421258)
- troxerutin inhibits the reaction [[Fructose co-treated with the compound] results in increased lipid catabolic process], in Myocardium (PMID 28916335)
- troxerutin inhibits the reaction [[Fructose co-treated with the compound] results in increased lipid catabolic process], in Heart, Mitochondria (PMID 28916335)
- [CCL7 protein results in increased susceptibility to [the compound co-treated with Cholesterol, Dietary]] which results in increased lipid droplet, in Liver (PMID 23462015)
- 2,3,5-trichloro-6-phenyl-(1,4)benzoquinone promotes the reaction [[APOE protein affects the susceptibility to the compound] which affects lipid droplet formation], in Aorta (PMID 35349355)
- 24-diamino-5-phenylthiazole inhibits the reaction [[APOE gene mutant form results in increased susceptibility to the compound] which results in increased lipid droplet formation], in Liver (PMID 32853627)
- 24-diamino-5-phenylthiazole inhibits the reaction [T0901317 promotes the reaction [[APOE gene mutant form results in increased susceptibility to the compound] which results in increased lipid droplet formation]], in Liver (PMID 32853627)
- 2-tert-butylhydroquinone inhibits the reaction [the compound results in increased lipid droplet formation], in Liver (PMID 24484068)
- [[Air Pollutants results in increased abundance of Particulate Matter] which results in increased susceptibility to the compound] which results in increased lipid droplet formation, in Liver (PMID 37062408)
- [APOE gene mutant form results in increased susceptibility to the compound] which results in increased lipid droplet formation, in Liver (PMID 32853627)
- [APOE protein affects the susceptibility to the compound] which affects lipid droplet formation, in Sinus of Valsalva (PMID 28475147)
- [APOE protein affects the susceptibility to the compound] which affects lipid droplet formation, in Liver (PMID 32976958)
- [APOE protein affects the susceptibility to the compound] which affects lipid droplet formation, in Aorta (PMID 32828944, 35349355)
- [APOE protein affects the susceptibility to the compound] which affects lipid droplet formation, in Aorta, Thoracic (PMID 34426332)
- ATG5 protein affects the reaction [Escin inhibits the reaction [the compound results in increased lipid droplet formation]], in Liver (PMID 36905866)
- Atorvastatin inhibits the reaction [[APOE protein affects the susceptibility to the compound] which affects lipid droplet formation], in Liver (PMID 32976958)
- bisphenol A promotes the reaction [the compound results in increased lipid droplet formation], in Liver (PMID 32623698)
- [Cholesterol, Dietary co-treated with the compound] results in increased lipid droplet formation, in Liver (PMID 30208301)
- CYP1B1 protein affects the reaction [the compound results in increased lipid droplet formation], in Liver (PMID 27036855)
- deoxypodophyllotoxin inhibits the reaction [the compound results in increased lipid droplet formation], in Liver, Hepatocytes, Cytoplasm (PMID 30148990)
- [the compound co-treated with Dextran Sulfate] results in increased lipid droplet formation, in Hepatocytes (PMID 35439472)
- [the compound co-treated with Streptozocin] results in increased lipid droplet formation, in Liver (PMID 30129056, 33812996, 36933875)
- the compound results in decreased lipid droplet formation, in Adipose Tissue, White (PMID 28242765)
- the compound results in increased lipid droplet formation, in Liver (PMID 24484068, 27036855, 29113807)
- the compound results in increased lipid droplet formation, in Liver, Hepatocytes (PMID 29704577, 30120929)
- the compound results in increased lipid droplet formation, in Liver, Hepatocytes, Cytoplasm (PMID 30148990)
- the compound results in increased lipid droplet formation, in Hepatocytes, Cytoplasm (PMID 31299271)
- the compound results in increased lipid droplet formation, in Adipose Tissue, Brown (PMID 31299271)
- the compound results in increased lipid droplet formation, in Hepatocytes (PMID 32148030)
- the compound results in increased lipid droplet formation, in Liver, Lipid Droplets (PMID 22227333)
- [Dietary Sugars co-treated with the compound co-treated with Streptozocin] results in increased lipid droplet formation, in Liver (PMID 31743741)
- [Dietary Sugars co-treated with the compound co-treated with Streptozocin] results in increased lipid droplet formation, in Muscle, Skeletal (PMID 31743741)
- empagliflozin inhibits the reaction [[the compound co-treated with Streptozocin] results in increased lipid droplet formation], in Liver (PMID 36933875)
- Escin inhibits the reaction [the compound results in increased lipid droplet formation], in Liver (PMID 36905866)
- Exenatide inhibits the reaction [the compound results in increased lipid droplet formation], in Liver (PMID 30253173)
- flavangenol inhibits the reaction [the compound results in increased lipid droplet formation], in Liver, Lipid Droplets (PMID 22227333)
- Folic Acid affects the reaction [[APOE protein affects the susceptibility to the compound] which affects lipid droplet formation], in Sinus of Valsalva (PMID 28475147)
- ganoderic acid A inhibits the reaction [the compound results in increased lipid droplet formation], in Liver (PMID 29852127)
- ginkgolide B inhibits the reaction [[APOE protein affects the susceptibility to the compound] which affects lipid droplet formation], in Liver (PMID 32976958)
- herbacetin inhibits the reaction [the compound results in increased lipid droplet formation], in Liver (PMID 29653099)
- hydroquinone inhibits the reaction [the compound results in increased lipid droplet formation], in Liver (PMID 24484068)
- IFNA2 protein alternative form inhibits the reaction [the compound results in increased lipid droplet formation], in Hepatocytes, Cytoplasm (PMID 31299271)
- IFNA2 protein alternative form inhibits the reaction [the compound results in increased lipid droplet formation], in Adipose Tissue, Brown (PMID 31299271)
- Metformin inhibits the reaction [[Streptozocin co-treated with the compound] results in increased lipid droplet formation], in Adipose Tissue, Brown, Adipocytes (PMID 37337224)
- Metformin inhibits the reaction [[Streptozocin co-treated with the compound] results in increased lipid droplet formation], in Epididymis, Adipose Tissue, White, Adipocytes (PMID 37337224)
- [Methionine deficiency co-treated with Choline deficiency co-treated with the compound] results in increased lipid droplet formation, in Liver (PMID 31678261)
- MRTFA protein affects the reaction [the compound results in increased lipid droplet formation], in Liver (PMID 33779332)
- neohesperidin inhibits the reaction [the compound results in increased lipid droplet formation], in Liver (PMID 32759940)
- NFE2L2 protein affects the reaction [Escin inhibits the reaction [the compound results in increased lipid droplet formation]], in Liver (PMID 36905866)
- Niacin inhibits the reaction [the compound results in increased lipid droplet formation], in Liver (PMID 24484068)
- NLRP3 protein affects the reaction [[[Air Pollutants results in increased abundance of Particulate Matter] which results in increased susceptibility to the compound] which results in increased lipid droplet formation], in Liver (PMID 37062408)
- N-(oxo-5,6-dihydrophenanthridin-2-yl)-N,N-dimethylacetamide hydrochloride promotes the reaction [the compound results in increased lipid droplet formation], in Liver (PMID 30165350)
- nuciferine inhibits the reaction [[the compound co-treated with Streptozocin] results in increased lipid droplet formation], in Liver (PMID 30129056)
- NUS1 protein inhibits the reaction [[the compound co-treated with Streptozocin] results in increased lipid droplet formation], in Liver (PMID 33812996)
- obeticholic acid inhibits the reaction [[the compound co-treated with Dextran Sulfate] results in increased lipid droplet formation], in Hepatocytes (PMID 35439472)
- omaveloxolone analog inhibits the reaction [[Streptozocin co-treated with the compound] results in increased lipid droplet formation], in Hepatocytes (PMID 32410268)
- [perfluorohexanesulfonic acid co-treated with the compound] results in increased lipid droplet formation, in Liver (PMID 34464680)
- [perfluorooctane sulfonic acid co-treated with the compound] results in increased lipid droplet formation, in Liver (PMID 34464680)
- perfluorooctane sulfonic acid promotes the reaction [the compound results in increased lipid droplet formation], in Liver (PMID 35999056)
- [perfluorooctanoic acid co-treated with the compound] results in increased lipid droplet formation, in Liver (PMID 34464680)
- [perfluorooctanoic acid co-treated with perfluorooctane sulfonic acid co-treated with perfluorohexanesulfonic acid co-treated with the compound] results in increased lipid droplet formation, in Liver (PMID 34464680)
- perilla seed oil inhibits the reaction [[Dietary Sugars co-treated with the compound co-treated with Streptozocin] results in increased lipid droplet formation], in Liver (PMID 31743741)
- perilla seed oil inhibits the reaction [[Dietary Sugars co-treated with the compound co-treated with Streptozocin] results in increased lipid droplet formation], in Muscle, Skeletal (PMID 31743741)
- propamocarb affects the reaction [[APOE protein affects the susceptibility to the compound] which affects lipid droplet formation], in Aorta, Thoracic (PMID 34426332)
- propamocarb promotes the reaction [the compound results in increased lipid droplet formation], in Liver (PMID 34426332)
- [propiconazole affects the susceptibility to the compound] which affects lipid droplet formation, in Liver (PMID 39718591)
- Raloxifene Hydrochloride affects the reaction [[APOE protein affects the susceptibility to the compound] which affects lipid droplet formation], in Aorta (PMID 32828944)
- salvianolic acid A affects the reaction [[Streptozocin co-treated with [APOE protein affects the susceptibility to the compound]] affects lipid droplet formation], in Hepatocytes (PMID 39047806)
- Smoke promotes the reaction [[Methionine deficiency co-treated with Choline deficiency co-treated with the compound] results in increased lipid droplet formation], in Liver (PMID 31678261)
- sodium cyanate inhibits the reaction [the compound results in increased lipid droplet formation], in Liver (PMID 29113807)
- [Streptozocin co-treated with [APOE protein affects the susceptibility to the compound]] affects lipid droplet formation, in Hepatocytes (PMID 39047806)
- [Streptozocin co-treated with the compound] results in increased lipid droplet formation, in Hepatocytes (PMID 32410268)
- [Streptozocin co-treated with the compound] results in increased lipid droplet formation, in Adipose Tissue, Brown, Adipocytes (PMID 37337224)
- [Streptozocin co-treated with the compound] results in increased lipid droplet formation, in Epididymis, Adipose Tissue, White, Adipocytes (PMID 37337224)
- T0901317 promotes the reaction [[APOE gene mutant form results in increased susceptibility to the compound] which results in increased lipid droplet formation], in Liver (PMID 32853627)
- testosterone 17 beta-cypionate promotes the reaction [the compound results in increased lipid droplet formation], in Liver, Hepatocytes (PMID 29704577)
- tianhuang inhibits the reaction [[Streptozocin co-treated with the compound] results in increased lipid droplet formation], in Adipose Tissue, Brown, Adipocytes (PMID 37337224)
- tianhuang inhibits the reaction [[Streptozocin co-treated with the compound] results in increased lipid droplet formation], in Epididymis, Adipose Tissue, White, Adipocytes (PMID 37337224)
- trelagliptin inhibits the reaction [the compound results in increased lipid droplet formation], in Liver (PMID 33421258)
- trigonelline inhibits the reaction [[Cholesterol, Dietary co-treated with the compound] results in increased lipid droplet formation], in Liver (PMID 30208301)
- VCP protein mutant form inhibits the reaction [the compound results in increased lipid droplet formation], in Liver (PMID 35430252)
- 4-(4-(3-adamantan-1-ylureido)cyclohexyloxy)benzoic acid inhibits the reaction [the compound results in decreased lipid homeostasis], in Plasma (PMID 25724490)
- 4-(4-(3-adamantan-1-ylureido)cyclohexyloxy)benzoic acid inhibits the reaction [[the compound results in decreased lipid homeostasis] which results in increased abundance of Cholesterol, LDL], in Adipose Tissue (PMID 25724490)
- 4-(4-(3-adamantan-1-ylureido)cyclohexyloxy)benzoic acid inhibits the reaction [[the compound results in decreased lipid homeostasis] which results in increased abundance of Cholesterol, LDL], in Plasma (PMID 25724490)
- 4-(4-(3-adamantan-1-ylureido)cyclohexyloxy)benzoic acid inhibits the reaction [[the compound results in decreased lipid homeostasis] which results in increased abundance of Fatty Acids, Nonesterified], in Adipose Tissue (PMID 25724490)
- 4-(4-(3-adamantan-1-ylureido)cyclohexyloxy)benzoic acid inhibits the reaction [[the compound results in decreased lipid homeostasis] which results in increased abundance of Fatty Acids, Nonesterified], in Plasma (PMID 25724490)
- [the compound affects lipid homeostasis] which results in increased abundance of Lipids, in Liver (PMID 28554169)
- [the compound co-treated with Dietary Sucrose] results in decreased lipid homeostasis, in Liver (PMID 21462320)
- [the compound co-treated with Dietary Sucrose] results in decreased lipid homeostasis, in Plasma (PMID 21462320)
- [[the compound co-treated with Dietary Sucrose] results in decreased lipid homeostasis] which results in increased abundance of Cholesterol, in Liver (PMID 21462320)
- [[the compound co-treated with Dietary Sucrose] results in decreased lipid homeostasis] which results in increased abundance of Cholesterol, in Plasma (PMID 21462320)
- [[the compound co-treated with Dietary Sucrose] results in decreased lipid homeostasis] which results in increased abundance of Fatty Acids, Nonesterified, in Plasma (PMID 21462320)
- [[the compound co-treated with Dietary Sucrose] results in decreased lipid homeostasis] which results in increased abundance of Triglycerides, in Liver (PMID 21462320)
- [[the compound co-treated with Dietary Sucrose] results in decreased lipid homeostasis] which results in increased abundance of Triglycerides, in Plasma (PMID 21462320)
- the compound results in decreased lipid homeostasis, in Plasma (PMID 25724490, 26655953)
- [the compound results in decreased lipid homeostasis] which results in increased abundance of Cholesterol, in Plasma (PMID 26655953)
- [the compound results in decreased lipid homeostasis] which results in increased abundance of Cholesterol, LDL, in Plasma (PMID 25724490)
- [the compound results in decreased lipid homeostasis] which results in increased abundance of Fatty Acids, Nonesterified, in Plasma (PMID 25724490, 26655953)
- [the compound results in decreased lipid homeostasis] which results in increased abundance of Triglycerides, in Plasma (PMID 26655953)
- neohesperidin inhibits the reaction [[the compound affects lipid homeostasis] which results in increased abundance of Lipids], in Liver (PMID 28554169)
- obeticholic acid inhibits the reaction [the compound results in decreased lipid homeostasis], in Plasma (PMID 26655953)
- obeticholic acid inhibits the reaction [[the compound results in decreased lipid homeostasis] which results in increased abundance of Cholesterol], in Plasma (PMID 26655953)
- obeticholic acid inhibits the reaction [[the compound results in decreased lipid homeostasis] which results in increased abundance of Fatty Acids, Nonesterified], in Plasma (PMID 26655953)
- obeticholic acid inhibits the reaction [[the compound results in decreased lipid homeostasis] which results in increased abundance of Triglycerides], in Plasma (PMID 26655953)
- Quercetin inhibits the reaction [[the compound co-treated with Dietary Sucrose] results in decreased lipid homeostasis], in Liver (PMID 21462320)
- Quercetin inhibits the reaction [[the compound co-treated with Dietary Sucrose] results in decreased lipid homeostasis], in Plasma (PMID 21462320)
- Quercetin inhibits the reaction [[[the compound co-treated with Dietary Sucrose] results in decreased lipid homeostasis] which results in increased abundance of Cholesterol], in Liver (PMID 21462320)
- Quercetin inhibits the reaction [[[the compound co-treated with Dietary Sucrose] results in decreased lipid homeostasis] which results in increased abundance of Cholesterol], in Plasma (PMID 21462320)
- Quercetin inhibits the reaction [[[the compound co-treated with Dietary Sucrose] results in decreased lipid homeostasis] which results in increased abundance of Fatty Acids, Nonesterified], in Plasma (PMID 21462320)
- Quercetin inhibits the reaction [[[the compound co-treated with Dietary Sucrose] results in decreased lipid homeostasis] which results in increased abundance of Triglycerides], in Liver (PMID 21462320)
- Quercetin inhibits the reaction [[[the compound co-treated with Dietary Sucrose] results in decreased lipid homeostasis] which results in increased abundance of Triglycerides], in Plasma (PMID 21462320)
- Coptidis rhizoma extract inhibits the reaction [the compound results in increased lipid import into cell], in Liver (PMID 38103844)
- the compound results in increased lipid import into cell, in Liver (PMID 38103844)
- Acetylcysteine inhibits the reaction [[[bisphenol A co-treated with the compound co-treated with Cholesterol co-treated with Cholic Acid] affects lipid metabolic process] which results in increased abundance of Lipids], in Liver (PMID 35622622)
- [[bisphenol A co-treated with the compound co-treated with Cholesterol co-treated with Cholic Acid] affects lipid metabolic process] which results in increased abundance of Lipids, in Liver (PMID 35622622)

Compound: Dietary Fats (MeSH D004041)
